OptFlux repository model iLB1027: Amino acid metabolism: Aminoacyl-tRNA biosynthesis
Organism: an organism that the file does not name
10 reactions and 9 genes.
The model file names no subsystems; reactions are grouped by the subsystem or pathway that their identifiers have in BiGG, VMH, KEGG or MetaCyc, so a group may be only a fragment of its pathway.

reaction | equation | compartment | EC | gene rule | PMID
HISTL_h: Histidine-tRNA ligase, chloroplast | tRNA(His) + ATP + L-Histidine -> L-Histidyl-tRNA(His) + Diphosphate + AMP | chloroplast | - | G_307375 | -
ASNTL_h: Asparagine-tRNA ligase, chloroplast | tRNA(Asn) + ATP + L-Asparagine -> L-Asparaginyl-tRNA(Asn) + Diphosphate + AMP | chloroplast | - | G_306822 | -
SERTL_h: Serine-tRNA ligase, chloroplast | tRNA(Ser) + L-Serine + ATP -> L-Seryl-tRNA(Ser) + Diphosphate + AMP | chloroplast | - | G_310846 | -
CYSTL_h: Cysteine-tRNA ligase, chloroplast | L-Cysteine + tRNA(Cys) + ATP -> L-Cysteinyl-tRNA(Cys) + Diphosphate + AMP | chloroplast | - | G_310291 | -
TRPTL_h: Tryptophane-tRNA ligase, chloroplast | tRNA(Trp) + ATP + L-Tryptophan -> L-Tryptophanyl-tRNA(Trp) + Diphosphate + AMP | chloroplast | - | G_311087 | -
SECYSTL_h: Selenocysteine-tRNA ligase, chloroplast | L-Serine + tRNA(Sec) + ATP -> L-Seryl-tRNA(Sec) + Diphosphate + AMP | chloroplast | 6.1.1.11 | G_310846 | -
LEUTL_h: Leucine-tRNA ligase, chloroplast | tRNA(Leu) + L-Leucine + ATP -> L-Leucine-tRNA(Leu) + Diphosphate + AMP | chloroplast | - | G_306659 | -
PHETL_h: Phenylalanine-tRNA ligase, chloroplast | L-Phenylalanine + ATP + tRNA(Phe) -> L-Phenylalanyl-tRNA(Phe) + Diphosphate + AMP | chloroplast | - | G_310974 | -
GLNTL_h: Glutamine-tRNA ligase | L-Glutamine + ATP + tRNA(Gln) -> L-Glutaminyl-tRNA(Gln) + Diphosphate + AMP | chloroplast | - | G_303430 | -
ALATL_h: Alanine-tRNA ligase, chloroplast | ATP + L-Alanine + tRNA(Ala) -> L-Alanyl-tRNA(Ala) + Diphosphate + AMP | chloroplast | 6.1.1.7 | G_310779 | -

Genes: G_307375, G_306822, G_310846, G_310291, G_311087, G_306659, G_310974, G_303430, G_310779